MNXR134919: 10-methyl-3-oxo-undecanoyl-ACP:NADP+ oxidoreductase

Reaction: NADP(+) + 10-methyl-3-hydroxy-undecanoyl-ACP = NADPH + 10-methyl-3-oxo-undecanoyl-ACP
Not balanced or not checked.
EC numbers: 1.1.1.0

The same reaction in each source database:
- ModelSEED rxn05422 (10-methyl-3-oxo-undecanoyl-ACP:NADP+ oxidoreductase): NADPH + H+ + 10-methyl-3-oxo-undecanoyl-ACP = NADP + 10-methyl-3-hydroxy-undecanoyl-ACP
